# CylI protein
KEGG ortholog K11054
Symbol: cylI
